Category: Cerebral Edema
Organism: Homo sapiens
Source: DisGeNet, disease

Members (7):
- MMP9, MYL9, MYLK, NOS2, PLAU, S100B, TNF